Curated chemical-gene interactions, Comparative Toxicogenomics Database
Organism: Homo sapiens

The compound results in decreased activity of protein:
- CD36 (PMID 36534932)

Effects on cell and tissue processes:
- the compound inhibits the reaction [Tetrachlorodibenzodioxin results in increased lipid droplet formation], in Liver, Cell Line, Tumor, Lipid Droplets (PMID 36534932)
- the compound inhibits the reaction [Berberine results in increased long-chain fatty acid import into cell], in Hep G2 Cells (PMID 28038998)
- the compound inhibits the reaction [Berberine results in increased positive regulation of lipid storage], in Hep G2 Cells (PMID 28038998)

Compound: sulfo-N-succinimidyl oleate (MeSH C120556)
